# EGFR-SNX1A complex

Organism: Homo sapiens
Source: CORUM
Cell line: human SNX expressed in COS7 cells
Purification: coimmunoprecipitation; western blot
Reference: PMID 9819414

In extracts from cells overexpressing EGF receptors and the various sorting nexins, it was found that SNX1 and SNX1A were readily detected in EGF receptor immunoprecipitates. SNX2 and SNX4 were detected, but to a lesser degree, and SNX3 was undetectable. SNX1A is a splice variant/isoform of SNX1;

Subunits (2):
- EGFR (epidermal growth factor receptor): Epidermal growth factor receptor
- SNX1 (sorting nexin 1): Sorting nexin-1

Functions: epidermal growth factor receptor binding; epidermal growth factor receptor signaling pathway
